Reactions of EC class 1.6.2 outside named pathways (BKMS-react)

1. NADPH + oxidized hemoprotein = NADP+ + reduced hemoprotein + H+
   enzyme: NADPH-hemoprotein reductase (EC 1.6.2.4)
   note: natural substrates, generic, protein
   ids: MetaCyc NADPH--FERRIHEMOPROTEIN-REDUCTASE-RXN; BRENDA BR29455
2. NADPH + 2 ferrileghemoglobin = NADP+ + 2 ferroleghemoglobin + H+
   enzyme: cytochrome-b5 reductase (EC 1.6.2.2); NADPH-hemoprotein reductase (EC 1.6.2.4); NADPH-cytochrome-c2 reductase (EC 1.6.2.5); leghemoglobin reductase (EC 1.6.2.6)
   note: NADH (see R00101); natural substrates
   ids: KEGG R00109; MetaCyc LEGHEMOGLOBIN-REDUCTASE-RXN; BRENDA BR36993
3. reduced flavodoxin + NADP+ = oxidized flavodoxin + NADPH + H+
   enzyme: NADPH-hemoprotein reductase (EC 1.6.2.4)
   note: NADPH---hemoprotein reductase is this enzyme itself.   The reduced enzyme serves as electron-donor for heme-containing enzymes (ex. cytochrome P-450;ec 1.14.14.1); A flavoprotein. Can also reduce flavodoxin.; natural substrates, generic
   ids: KEGG R08551; MetaCyc FLAVONADPREDUCT-RXN; BRENDA BR51843
4. dihydrolipoamide + NAD+ = lipoamide + NADH
   enzyme: leghemoglobin reductase (EC 1.6.2.6)
   note: natural substrates
   ids: KEGG R01698; MetaCyc RXN-18331; SABIO-RK 60; BRENDA BS260072
5. ferricytochrome + NADPH + H+ = ferrocytochrome + NADP+
   enzyme: NADPH-hemoprotein reductase (EC 1.6.2.4)
   note: natural substrates, protein
   ids: KEGG R00106; BRENDA BS405129
6. NADH + 2 Ferrileghemoglobin <=> NAD+ + 2 Ferroleghemoglobin + H+
   enzyme: leghemoglobin reductase (EC 1.6.2.6)
   note: NADPH (see R00109); natural substrates
   ids: KEGG R00101; MetaCyc LEGHEMOGLOBIN-REDUCTASE-RXN_WOP
7. NADPH + 2 Ferricytochrome c2 <=> NADP+ + 2 Ferrocytochrome c2 + H+
   enzyme: NADPH-cytochrome-c2 reductase (EC 1.6.2.5)
   note: natural substrates, generic, protein
   ids: KEGG R00108; MetaCyc NADPH--CYTOCHROME-C2-REDUCTASE-RXN
8. 2 ferricytochrome c + NADPH = 2 ferrocytochrome c + NADP+ + H+
   enzyme: NADPH-hemoprotein reductase (EC 1.6.2.4); leghemoglobin reductase (EC 1.6.2.6)
   note: natural substrates
   ids: SABIO-RK 7252; BRENDA BS189439
9. Cytochrome P-450 oxidized form + NADPH <=> Cytochrome P-450 reduced form + NADP+ + H+
   enzyme: NADPH-hemoprotein reductase (EC 1.6.2.4)
   note: natural substrates, generic
   ids: KEGG R05102
10. NADPH + 2 Ferricytochrome b5 <=> NADP+ + 2 Ferrocytochrome b5
   enzyme: NADPH-hemoprotein reductase (EC 1.6.2.4)
   note: natural substrates, protein
   ids: KEGG R08539
11. ferrihemoglobin + NADH = ferrohemoglobin + NAD+ + H+
   enzyme: cytochrome-b5 reductase (EC 1.6.2.2)
   note: natural substrates
   ids: MetaCyc RXN-11195
12. methemoglobin + NADH = hemoglobin + NAD+
   enzyme: cytochrome-b5 reductase (EC 1.6.2.2)
   note: natural substrates
   ids: BRENDA BS375180
13. NADH + ferricytochrome b5 + oxidized soluble guanylate cyclase = NAD+ + H+ + ferrocytochrome b5 + reduced soluble guanylate cyclase
   enzyme: cytochrome-b5 reductase (EC 1.6.2.2)
   note: natural substrates, generic
   ids: BRENDA BS440340
14. NADPH + O2 = NADP+ + O2-
   enzyme: NADPH-hemoprotein reductase (EC 1.6.2.4)
   note: natural substrates
   ids: BRENDA BS189442
15. NADPH + ferricytochrome P450 = ferrocytochrome P450 + NADP+
   enzyme: NADPH-hemoprotein reductase (EC 1.6.2.4)
   note: natural substrates
   ids: BRENDA BS370006